Bcl-2-like protein 1 (BCL2L1, UniProt Q07817)

Organism: Homo sapiens

Reactions it takes part in
Bcl2-associated agonist of cell death => Bcl-2-like protein 1

Regulation
Bcl2-associated agonist of cell death inhibits (-) Bcl-2-like protein 1

Function
Potent inhibitor of cell death. Inhibits activation of caspases. Appears to regulate cell death by blocking the voltage-dependent anion channel (VDAC) by binding to it and preventing the release of the caspase activator, CYC1, from the mitochondrial membrane. Also acts as a regulator of G2 checkpoint and progression to cytokinesis during mitosis.